Reaction: H2O + Cellobiose <-> 2 beta-D-Glucose (SABIO-RK)

Bacteroides ovatus: beta-glucosidase (EC 3.2.1.21), BACOVA_02659 (A7LXU3). Source: A discrete genetic locus confers xyloglucan metabolism in select human gut Bacteroidetes (PMID 24463512).
  Cellobiose + H2O => beta-D-Glucose; rate law Michaelis-Menten; recombinant; pH 7.6, 37 °C; concentration(unknown compound) 2e-07 to 2e-06 M, kcat 1.57 ± 0.11 s^-1, kcat/Km(Cellobiose) 2300 M^-1 s^-1, concentration(Cellobiose) 0 to 0.006 M, Km(Cellobiose) 0.00068 ± 0.00016 M
Candida albicans: glucan 1,3-beta-glucosidase (EC 3.2.1.58), XOG1 (P29717). Source: Hydrolase and transferase activities of the beta-1,3-exoglucanase of Candida albicans (PMID 10469155).
  H2O + Cellobiose => beta-D-Glucose; rate law Michaelis-Menten; pH 5.6, 30 °C; kcat/Km(Cellobiose) 2 M^-1 s^-1, Km(Cellobiose) 0.07 M, kcat 0.14 s^-1, concentration(Cellobiose) 0.0002 to 0.008 M
Hordeum vulgare: beta-glucosidase (EC 3.2.1.21), BGQ60 (Q40025). Source: Biochemical and molecular characterization of a barley seed beta-glucosidase (PMID 7797581).
  Cellobiose + H2O => beta-D-Glucose; tissue seed; pH 5, 35 °C; Km(Cellobiose) 0.0045 M, concentration(Cellobiose) 0.0005 to 0.01 M
Hordeum vulgare: beta-mannosidase (EC 3.2.1.25), B5A496. Source: Rice family GH1 glycoside hydrolases with beta-D-glucosidase and beta-D-mannosidase activities (PMID 19766588).
  Cellobiose + H2O => beta-D-Glucose; tissue germ; rate law Michaelis-Menten; recombinant; pH 4, 30 °C; kcat 16.1 ± 0.2 s^-1, concentration(Cellobiose) 0.0001 to 0.09 M, kcat/Km(Cellobiose) 5800 ± 200 M^-1 s^-1, Km(Cellobiose) 0.00276 ± 0.0001 M, concentration(unknown compound) 2e-08 to 1e-07 M
Hordeum vulgare: glucan 1,4-beta-glucosidase (EC 3.2.1.74).
  Cellobiose + H2O => beta-D-Glucose; rate law Michaelis-Menten; pH 5, 37 °C; kcat 11.58 ± 0.63 s^-1, Km(Cellobiose) 0.00267 ± 0.00019 M, kcat/Km(Cellobiose) 4340 ± 70 M^-1 s^-1
Oryza sativa: beta-glucosidase (EC 3.2.1.21).
  Cellobiose + H2O => beta-D-Glucose; rate law Michaelis-Menten; recombinant; pH 5, 30 °C; Km(Cellobiose) 0.022 ± 0.0026 M, kcat/Km(Cellobiose) 50 M^-1 s^-1, kcat 1.16 ± 0.07 s^-1
Oryza sativa: beta-glucosidase (EC 3.2.1.21), BGLU26 (A3BMZ5). Source: Rice family GH1 glycoside hydrolases with beta-D-glucosidase and beta-D-mannosidase activities (PMID 19766588).
  Cellobiose + H2O => beta-D-Glucose; tissue seedling; rate law Michaelis-Menten; recombinant; pH 4.5, 40 °C; kcat 0.52 ± 0.03 s^-1, Km(Cellobiose) 0.0196 ± 0.0019 M, concentration(unknown compound) 2e-08 to 1e-07 M, concentration(Cellobiose) 0.0001 to 0.09 M, kcat/Km(Cellobiose) 26 ± 1 M^-1 s^-1
Oryza sativa: beta-glucosidase (EC 3.2.1.21), BGLU7 (Q75I93). Source: Structural insights into rice BGlu1 beta-glucosidase oligosaccharide hydrolysis and transglycosylation (PMID 18308333).
  Cellobiose + H2O => beta-D-Glucose
  values for wildtype, pH 5.0, 30.0 °C: Km(Cellobiose) 0.022 M, kcat(Cellobiose) 1.16 s^-1, kcat/Km(Cellobiose) 50 M^-1 s^-1
  values for mutant L442R, pH 5.0, 30.0 °C: Km(Cellobiose) 0.0219 M, kcat(Cellobiose) 1.12 s^-1, kcat/Km(Cellobiose) 50 M^-1 s^-1
  values for mutant N190H, pH 5.0, 30.0 °C: Km(Cellobiose) 0.0143 M, kcat(Cellobiose) 2.09 s^-1, kcat/Km(Cellobiose) 150 M^-1 s^-1
  values for mutant I179V, pH 5.0, 30.0 °C: Km(Cellobiose) 0.0611 M, kcat(Cellobiose) 3.42 s^-1, kcat/Km(Cellobiose) 60 M^-1 s^-1
  values for mutant N245V, pH 5.0, 30.0 °C: Km(Cellobiose) 0.0744 M, kcat(Cellobiose) 7.17 s^-1, kcat/Km(Cellobiose) 100 M^-1 s^-1
Oryza sativa: beta-glucosidase (EC 3.2.1.21), BGLU8 (Q75I94). Source: Rice family GH1 glycoside hydrolases with beta-D-glucosidase and beta-D-mannosidase activities (PMID 19766588).
  H2O + Cellobiose => beta-D-Glucose; tissue seedling; rate law Michaelis-Menten; recombinant; pH 5, 30 °C; Km(Cellobiose) 0.026 ± 0.002 M, kcat 0.98 ± 0.8 s^-1, concentration(unknown compound) 2e-08 to 1e-07 M, kcat/Km(Cellobiose) 40 ± 10 M^-1 s^-1, concentration(Cellobiose) 0.0001 to 0.09 M
Oryza sativa: beta-glucosidase (EC 3.2.1.21), BGLU6 (Q8L7J2). Source: Structural and enzymatic characterization of Os3BGlu6, a rice beta-glucosidase hydrolyzing hydrophobic glycosides and (1->3)- and (1->2)-linked disaccharides (PMID 19587102).
  H2O + Cellobiose => beta-D-Glucose; rate law Michaelis-Menten; recombinant; pH 5, 30 °C; kcat 0.13 ± 0.001 s^-1, Km(Cellobiose) 0.0153 ± 0.0012 M, kcat/Km(Cellobiose) 8.5 M^-1 s^-1, concentration(Cellobiose) 0.00306 to 0.0765 M
Phanerochaete chrysosporium: beta-glucosidase (EC 3.2.1.21), BGL1B (Q25BW4). Source: Role of subsite +1 residues in pH dependence and catalytic activity of the glycoside hydrolase family 1 beta-glucosidase BGL1A from the basidiomycete Phanerochaete chrysosporium (PMID 18023045).
  Cellobiose + H2O => beta-D-Glucose; rate law Michaelis-Menten (pH-dependent); recombinant; pH 4, 30 °C; kcat 14 s^-1, pKa 7.9, Km(Cellobiose) 0.00068 M, pKa 7.2, pKa 4.8, pKa 5.8, pH 4 to 8
Phanerochaete chrysosporium: beta-glucosidase (EC 3.2.1.21), BGL1A (Q25BW5). Source: Role of subsite +1 residues in pH dependence and catalytic activity of the glycoside hydrolase family 1 beta-glucosidase BGL1A from the basidiomycete Phanerochaete chrysosporium (PMID 18023045).
  H2O + Cellobiose => beta-D-Glucose; rate law Michaelis-Menten; recombinant; pH 6.5, 30 °C; kcat 1.81 ± 0.05 s^-1, kcat/Km(Cellobiose) 270 M^-1 s^-1, Km(Cellobiose) 0.0068 ± 0.00029 M
  Cellobiose + H2O => beta-D-Glucose; rate law Michaelis-Menten (pH-dependent); recombinant; pH 4, 30 °C; pH 4 to 8, pKa 4.4 ± 0.2, pKa 4.1 ± 0.1, pKa 7.7 ± 0.2, kcat 1.81 ± 0.05 s^-1, Km(Cellobiose) 0.0068 ± 0.00029 M, pKa 7.6 ± 0.1
  Cellobiose + H2O => beta-D-Glucose
  H2O + Cellobiose => beta-D-Glucose
Thermotoga neapolitana: glucan 1,4-beta-glucosidase (EC 3.2.1.74), gghA (B9K7M5). Source: Cloning and characterization of the glucooligosaccharide catabolic pathway beta-glucan glucohydrolase and cellobiose phosphorylase in the marine hyperthermophile Thermotoga neapolitana (PMID 10960102).
  H2O + Cellobiose => beta-D-Glucose; rate law Michaelis-Menten; recombinant; pH 7.2, 75 °C; concentration(Cellobiose) 0.002 to 0.04 M, kcat 285 s^-1, kcat/Km(Cellobiose) 9960 M^-1 s^-1, Km(Cellobiose) 0.0286 M